2,6-Dimethyl-5-methylene-3-oxo-heptanoyl-CoA (cpd08745) in ModelSEED biochemistry

formula C31H46N7O18P3S, charge -4, mass 930.0; SMILES C=C(CC(=O)C(C)C(=O)SCCNC(=O)CCNC(=O)[C@H](O)C(C)(C)COP(=O)([O-])OP(=O)([O-])OC[C@H]1O[C@@H](n2cnc3c(N)ncnc32)[C@H](O)[C@@H]1OP(=O)([O-])[O-])C(C)C; InChIKey ZDNHBFFDLIHLER-GIOVMEBGSA-J

KEGG C11948

Formed in:
- NAD + 3-Hydroxy-2,6-dimethyl-5-methylene-heptanoyl-CoA <=> NADH + H+ + 2,6-Dimethyl-5-methylene-3-oxo-heptanoyl-CoA (rxn04276, EC 1.1.-.-)
Consumed in:
- CoA + 2,6-Dimethyl-5-methylene-3-oxo-heptanoyl-CoA <=> Propionyl-CoA + 3-Isopropylbut-3-enoyl-CoA (rxn04277, EC 2.3.1.-)